Curated chemical-gene interactions, Comparative Toxicogenomics Database
Organism: Rattus norvegicus

The compound analog binds to protein:
- Cnr1 (PMID 26397760)

The compound binds to protein:
- Cnr1 (PMID 26397760)

Interactions in context:
- Rimonabant inhibits the reaction [the compound analog binds to CNR1 protein] (PMID 26397760)
- Rimonabant inhibits the reaction [the compound binds to CNR1 protein] (PMID 26397760)

Effects on cell and tissue processes:
- [Dronabinol results in increased associative learning] which results in increased susceptibility to the compound (PMID 26397760)
- [Dronabinol results in increased associative learning] which results in increased susceptibility to the compound analog (PMID 26397760)
- Rimonabant inhibits the reaction [[Dronabinol results in increased associative learning] which results in increased susceptibility to the compound] (PMID 26397760)
- the compound results in increased heat dissipation, in Body Regions (PMID 28846955)
- Rimonabant inhibits the reaction [the compound results in increased heat dissipation], in Body Regions (PMID 28846955)

Compound: 1-(5-fluoropentyl)-3-(1-naphthoyl)indole (MeSH C582337)
